Protein: NCAPG (non-SMC condensin I complex subunit G)
Organism: Homo sapiens
Source: PhosphoSitePlus regulatory sites
Protein type: Cell cycle regulation
UniProt: Q9BPX3

Modified sites with a known effect (2):
- T308 phosphorylation: LNALFSItPLSELVG | function: molecular association, regulation; intracellular localization | other binding: DNA (induced) | note: regulates NCAPG localization with chromosomal DNA in mitotic cells | PMID 18977199
- T332 phosphorylation: LIPVETLtPEIALYW | function: molecular association, regulation; intracellular localization | other binding: DNA (induced) | note: regulates NCAPG localization with chromosomal DNA in mitotic cells | PMID 18977199
